One subsystem of OptFlux repository model iCAC490, a genome-scale metabolic model of Clostridium acetobutylicum ATCC 824: 9 reactions and 5 genes.

reaction | equation | compartment | EC | gene rule | PMID
ATP:NAD+ 2'-phosphotransferase | ATP + NAD+ => NADP+ + ADP + 0.93 H+ | cytoplasm | 2.7.1.23 | CAC2075 | -
N-Ribosylnicotinamide:orthophosphate ribosyltransferase | 1.33 H+ + Nicotinamide + alpha-D-Ribose 1-phosphate <=> Orthophosphate + N-Ribosylnicotinamide | cytoplasm | 2.4.2.1 | CAC2064 | -
Nicotinamide ribonucleotide phosphohydrolase | Orthophosphate + N-Ribosylnicotinamide <=> H2O + 0.32 H+ + Nicotinamide D-ribonucleotide | cytoplasm | 3.1.3.5 | Unassigned | -
ATP:nicotinamide-nucleotide adenylyltransferase | ATP + 0.48 H+ + Nicotinamide D-ribonucleotide => NAD+ + Diphosphate | cytoplasm | 2.7.7.1, 2.7.7.18 | CAC1262 | -
Nicotinamide-D-ribonucleotide amidohydrolase | H2O + Nicotinamide D-ribonucleotide <=> NH3 + 0.01 H+ + Nicotinate D-ribonucleotide | cytoplasm | 3.5.1.42 | Unassigned | -
ATP:nicotinamide-nucleotide adenylyltransferase | ATP + 0.48 H+ + Nicotinate D-ribonucleotide <=> Diphosphate + Deamino-NAD+ | cytoplasm | 2.7.7.1, 2.7.7.18 | CAC1262 | -
Nicotinate-nucleotide:pyrophosphate phosphoribosyltransferase | 1.62 H+ + 5-Phospho-alpha-D-ribose 1-diphosphate + Pyridine-2,3-dicarboxylate => CO2 + Diphosphate + Nicotinate D-ribonucleotide | cytoplasm | 2.4.2.19 | CAC1023 | -
glycerone phosphate:iminosuccinate alkyltransferase (cyclizing) | 2 H2O + Orthophosphate + Pyridine-2,3-dicarboxylate <=> 0.33 H+ + Glycerone phosphate + Iminoaspartate | cytoplasm | - | Unassigned | -
monoacylglycerol acylhydrolase | L-Aspartate + 0.03 H+ + Fumarate => Succinate + Iminoaspartate | cytoplasm | - | Unassigned | -

Genes: CAC2075, CAC1262, CAC2064, Unassigned, CAC1023

Subsystem: Nicotinate and nicotinamide metabolism